Curated chemical-gene interactions, Comparative Toxicogenomics Database
Organism: Ovis aries

Interactions in context:
- the compound promotes the reaction [Epinephrine promotes the reaction [SLC5A1 protein results in increased uptake of Glucose]] (PMID 12042442)
- [the compound co-treated with T0901317] results in increased secretion of STAR protein (PMID 29366778)

Effects on cell and tissue processes:
- [the compound co-treated with T0901317] results in increased progesterone secretion, in Luteal Cells (PMID 29366778)
- the compound results in increased progesterone secretion, in Luteal Cells (PMID 29366778)

Compound: Colforsin (MeSH D005576)
